# RbsR - Psychromonadaceae/Aeromonadales

Organism: Psychromonadaceae/Aeromonadales
Source: RegPrecise 3
Regulator type: Transcription factor
Regulation mode: repressor
Genomes: Moritella sp. PE36 (6 genes); Psychromonas sp. CNPT3 (6 genes); Psychromonas ingrahamii 37 (6 genes); Aeromonas hydrophila subsp. hydrophila ATCC 7966 (6 genes); Aeromonas salmonicida subsp. salmonicida A449 (1 genes); Tolumonas auensis DSM 9187 (6 genes)
Most common sites: CCATCGAAACGTTTGCGCAA, TTGCGCAAACGTTTCGATGG, TGACGCAACCGGTTGCGTAA, TTATCGAAACGTTTGCGCAA, CCATCGAAACGTTTCGATGG

Regulated gene orthologs, most conserved first:
- rbsD (D-ribose pyranase (D-ribose mutarotase) (EC 5.5.1.n1)): 6 of 6 genomes (PE36_05828, PCNPT3_07068, Ping_0340, AHA_2309, ASA_1971, Tola_0571)
- rbsA (Ribose ABC transport system, ATP-binding protein RbsA (TC 3.A.1.2.1)): 5 of 6 genomes (PE36_05823, PCNPT3_07073, Ping_0341, AHA_2310, Tola_0572)
- rbsC (Ribose ABC transport system, permease protein RbsC (TC 3.A.1.2.1)): 5 of 6 genomes (PE36_05818, PCNPT3_07078, Ping_0342, AHA_2311, Tola_0573)
- rbsB (Ribose ABC transport system, periplasmic ribose-binding protein RbsB (TC 3.A.1.2.1)): 5 of 6 genomes (PE36_05813, PCNPT3_07083, Ping_0343, AHA_2312, Tola_0574)
- rbsK (Ribokinase (EC 2.7.1.15)): 5 of 6 genomes (PE36_05808, PCNPT3_07088, Ping_0344, AHA_2313, Tola_0575)
- rbsR (Transcriptional repressor of ribose utilization, LacI family): 5 of 6 genomes (PE36_05803, PCNPT3_07093, Ping_0345, AHA_2314, Tola_0576)

Biological process: Ribose utilization
Effector: Ribose
Regulator family: LacI
